Possible Homo sapiens genes, matched automatically to the figure's text: ATF6, EIF2A, XBP1, TG

Caption: The involvement of the Unfolded Protein Response (UPR) signaling in lipid metabolism. The UPR pathway through inositol-requiring 1α (IRE1α)/XBP1 or activating transcription factor 6 is involved in endoplasmic reticulum (ER) expansion by enhancing phospholipid biosynthesis under ER stress conditions. The IRE1α/XBP1 pathway also regulates lipogenesis by inducing expression of the key enzymes required for triglyceride synthesis under metabolic stress. Additionally, the IRE1α/XBP1 UPR branch can drive C/EBPα expression, facilitating adipogenesis and possibly lipogenesis. The UPR pathway through PERK/eukaryotic translation-initiation factor 2α can stimulate expression of the key lipogenic regulators C/EBPα, C/EBPβ, and PPARγ, promoting lipogenesis under metabolic stress.
Paper: Role of unfolded protein response in lipogenesis. Ze Zheng, et al. World J Hepatol. 2010 Jun 27;2(6):203-207. PMC2999286, F1
Pathway figure: The involvement of the Unfolded Protein Response (UPR) signaling in lipid metabolism
